Type: protein
Organism: Homo sapiens

Curated causal relations that act on it:
- WNK3 (Serine/threonine-protein kinase WNK3) down-regulates the activity of [this protein] by phosphorylation.
  Evidence (PMID 21613606): We have shown that with-no-lysine kinase 3 (WNK3) possesses several properties that suggest it could be the Cl−/volume-sensitive regulatory kinase that, in association with protein phosphatases, reciprocally modifies the phosphorylation/dephosphorylation states of the SLC12 proteins and thus their activities WNK3 activates NKCC1/2 and NCC and inhibits the KCCs

Regulated entity: SLC12A4
Identifier: Q9UP95
Protein name: Solute carrier family 12 member 4